Organism: Homo sapiens
Assembly: Heterodimer

Components:
- ATF3 (Cyclic AMP-dependent transcription factor ATF-3, UniProt P18847), 1 copy
- BATF (Basic leucine zipper transcriptional factor ATF-like, UniProt Q16520), 1 copy

Evidence: physical interaction evidence used in manual assertion (ECO:0000353); intact:EBI-26589210
References: PMID 32922364, PMID 28186491, PMID 23661758

Complex: bZIP transcription factor complex, ATF3-BATF
Complex Portal accession: CPX-6467

Transcription factor complex which binds to a specific DNA consensus sequence to regulate transcription. The DNA recognition sequence depends on the composition of the bZIP dimer with the complex either binding to the preferred region of one of the partners or to a novel bZIP cognate site.

Properties: Dimerization is mediated by the basic leucine-zipper (bZIP) 60-80 amino acid domain, consisting of a highly conserved DNA binding basic region and a more diversified leucine zipper dimerization region. The latter domain adopts an alpha helical structure where leucine, or leucine-like, side chains line up on the same side of the helix and interact with the alpha helix of the leucine zipper of the other family member to enable dimer formation. DNA binding specificity appears to be linked to low-affinity binding sites which guide transcription factors to their cognate target sites.

Gene Ontology: RNA polymerase II transcription regulatory region sequence-specific DNA binding (GO:0000977); RNA polymerase II transcription regulator complex (GO:0090575); nucleus (GO:0005634); DNA-binding transcription factor activity, RNA polymerase II-specific (GO:0000981); regulation of transcription by RNA polymerase II (GO:0006357)